Curated chemical-gene interactions, Comparative Toxicogenomics Database (part 2 of 7)
Organism: Rattus norvegicus

- [the compound co-treated with bisphenol A] results in decreased expression of EEF1A2 protein (PMID 26930160)
- EGF protein results in increased uptake of the compound (PMID 15691865)
- Wortmannin inhibits the reaction [EGF protein results in increased uptake of the compound] (PMID 15691865)
- imoxin inhibits the reaction [the compound results in increased expression of EIF2AK2 protein] (PMID 29430716)
- Chlorogenic Acid inhibits the reaction [[Streptozocin co-treated with Dietary Fats co-treated with the compound] results in increased expression of EIF2AK3 protein] (PMID 34801538)
- Metformin inhibits the reaction [[Streptozocin co-treated with Dietary Fats co-treated with the compound] results in increased expression of EIF2AK3 protein] (PMID 34801538)
- [Streptozocin co-treated with Dietary Fats co-treated with the compound] results in increased expression of EIF2AK3 protein (PMID 34801538)
- Chlorogenic Acid inhibits the reaction [[Streptozocin co-treated with Dietary Fats co-treated with the compound] results in increased expression of ERN1 protein] (PMID 34801538)
- [Streptozocin co-treated with Dietary Fats co-treated with the compound] results in increased expression of ERN1 protein (PMID 34801538)
- bisphenol A promotes the reaction [the compound results in decreased expression of ESR1 protein] (PMID 31661889)
- the compound promotes the reaction [bisphenol A results in decreased expression of ESR1 protein] (PMID 31661889)
- [the compound co-treated with bisphenol A] results in increased expression of EZR protein (PMID 26930160)
- [the compound co-treated with bisphenol A] results in increased expression of FABP3 protein (PMID 26930160)
- [the compound co-treated with bisphenol A] results in increased expression of FABP4 protein (PMID 26930160)
- Plant Extracts inhibits the reaction [the compound results in increased expression of FADD protein] (PMID 33475235)
- Plant Extracts inhibits the reaction [the compound results in increased expression of FAS protein] (PMID 33475235)
- [Atorvastatin co-treated with dapagliflozin] inhibits the reaction [[the compound co-treated with Dietary Fats] results in increased expression of FASN protein] (PMID 32259528)
- Atorvastatin inhibits the reaction [[the compound co-treated with Dietary Fats] results in increased expression of FASN protein] (PMID 32259528)
- bisphenol A promotes the reaction [the compound results in increased expression of FASN mRNA] (PMID 31661889)
- bisphenol A promotes the reaction [the compound results in increased expression of FASN protein] (PMID 31661889)
- [Copper deficiency co-treated with the compound] results in increased expression of FASN protein (PMID 21781943)
- dapagliflozin inhibits the reaction [[the compound co-treated with Dietary Fats] results in increased expression of FASN protein] (PMID 32259528)
- [Fenofibrate co-treated with Resveratrol] inhibits the reaction [the compound results in increased expression of FASN mRNA] (PMID 26973390)
- Fenofibrate inhibits the reaction [the compound results in increased expression of FASN mRNA] (PMID 26973390)
- [the compound co-treated with Dietary Fats] results in increased expression of FASN protein (PMID 32259528)
- [gadolinium chloride co-treated with the compound co-treated with Copper deficiency] results in decreased expression of FASN mRNA (PMID 25813056)
- nuciferine inhibits the reaction [the compound results in increased expression of FASN mRNA] (PMID 37186242)
- Resveratrol inhibits the reaction [the compound results in increased expression of FASN mRNA] (PMID 26973390)
- Rosiglitazone inhibits the reaction [the compound results in increased expression of FASN mRNA] (PMID 19196556)
- Tea inhibits the reaction [the compound results in increased expression of FASN mRNA] (PMID 19193814)
- Vanadates inhibits the reaction [the compound results in increased activity of FBP1 protein] (PMID 16920846)
- [the compound co-treated with bisphenol A] results in decreased expression of FHL2 protein (PMID 26930160)
- Dactinomycin inhibits the reaction [the compound results in increased expression of FOS mRNA] (PMID 11123204)
- the compound results in increased expression of and affects the localization of FOXO1 protein (PMID 23533474)
- the compound results in increased expression of and results in increased phosphorylation of FOXO1 protein (PMID 23533474)
- Quercetin inhibits the reaction [the compound results in increased expression of and affects the localization of FOXO1 protein] (PMID 23533474)
- Quercetin inhibits the reaction [the compound results in increased expression of and results in increased phosphorylation of FOXO1 protein] (PMID 23533474)
- Rosiglitazone inhibits the reaction [the compound results in increased expression of FOXO1 mRNA] (PMID 19196556)
- Acetates inhibits the reaction [[Streptozocin co-treated with the compound] results in decreased expression of FSHB protein] (PMID 34656705)
- [Streptozocin co-treated with the compound] results in decreased expression of FSHB protein (PMID 34656705)
- Rosiglitazone inhibits the reaction [the compound results in increased expression of G6PC1 mRNA] (PMID 19196556)
- Rosiglitazone inhibits the reaction [the compound results in increased expression of G6PC1 protein] (PMID 19196556)
- Glutamine inhibits the reaction [the compound results in decreased expression of G6PD protein] (PMID 31233715)
- GCG protein affects the reaction [the compound affects the degradation of PKLR mRNA] (PMID 2414297)
- Atorvastatin promotes the reaction [dapagliflozin inhibits the reaction [[Dietary Fats co-treated with the compound] results in decreased expression of GJA1 protein]] (PMID 34939712)
- dapagliflozin inhibits the reaction [[Dietary Fats co-treated with the compound] results in decreased expression of GJA1 protein] (PMID 34939712)
- [Dietary Fats co-treated with the compound] results in decreased expression of GJA1 protein (PMID 34939712)
- [the compound co-treated with Streptozocin] results in decreased expression of GLP1R mRNA (PMID 31468622)
- Ghrelin inhibits the reaction [[the compound co-treated with Streptozocin] results in decreased expression of GLP1R mRNA] (PMID 31468622)
- Allopurinol inhibits the reaction [the compound results in decreased expression of GLUL protein] (PMID 24491314)
- Quercetin inhibits the reaction [the compound results in decreased expression of GLUL protein] (PMID 24491314)
- Atorvastatin inhibits the reaction [the compound results in increased expression of GPAM mRNA] (PMID 19053045)
- [Folic Acid affects the susceptibility to the compound] which affects the expression of GPAM mRNA (PMID 31612177)
- Atorvastatin inhibits the reaction [[the compound co-treated with Dietary Fats] results in increased expression of GPT protein] (PMID 32259528)
- [dapagliflozin co-treated with Atorvastatin] inhibits the reaction [[the compound co-treated with Dietary Fats] results in increased expression of GPT protein] (PMID 32259528)
- dapagliflozin inhibits the reaction [[the compound co-treated with Dietary Fats] results in increased expression of GPT protein] (PMID 32259528)
- [the compound co-treated with Dietary Fats] results in increased expression of GPT protein (PMID 32259528)
- the compound results in increased expression of and results in decreased phosphorylation of GSK3B protein (PMID 36049592)
- [the compound co-treated with Copper deficiency] results in decreased expression of HAMP protein (PMID 25813056)
- dapagliflozin inhibits the reaction [[Streptozocin co-treated with the compound] results in increased expression of HAVCR1 protein] (PMID 30551545)
- dapagliflozin promotes the reaction [Metformin inhibits the reaction [[Streptozocin co-treated with the compound] results in increased expression of HAVCR1 protein]] (PMID 30551545)
- Metformin inhibits the reaction [[Streptozocin co-treated with the compound] results in increased expression of HAVCR1 protein] (PMID 30551545)
- Metformin promotes the reaction [dapagliflozin inhibits the reaction [[Streptozocin co-treated with the compound] results in increased expression of HAVCR1 protein]] (PMID 30551545)
- [Streptozocin co-treated with the compound] results in increased expression of HAVCR1 protein (PMID 30551545)
- the compound promotes the reaction [Glucose binds to HBB protein] (PMID 25679220)
- geraniol inhibits the reaction [the compound promotes the reaction [Glucose binds to HBB protein]] (PMID 25679220)
- Pioglitazone inhibits the reaction [the compound promotes the reaction [Glucose binds to HBB protein]] (PMID 25679220)
- Acetates inhibits the reaction [[Streptozocin co-treated with the compound] results in increased expression of HDAC5 protein] (PMID 34656705)
- [Streptozocin co-treated with the compound] results in increased expression of HDAC5 protein (PMID 34656705)
- [6-chloro-2,3,4,9-tetrahydro-1H-carbazole-1-carboxamide results in decreased activity of SIRT1 protein] inhibits the reaction [the compound results in increased expression of HMGCR mRNA] (PMID 21212096)
- [Niacinamide results in decreased activity of SIRT1 protein] inhibits the reaction [the compound results in increased expression of HMGCR mRNA] (PMID 21212096)
- Rotenone inhibits the reaction [the compound results in increased expression of HMGCR mRNA] (PMID 21212096)
- Tea inhibits the reaction [the compound results in increased expression of HMGCR mRNA] (PMID 19193814)
- [the compound co-treated with Copper deficiency] results in decreased expression of HMGCS2 mRNA (PMID 25813056)
- gadolinium chloride promotes the reaction [[the compound co-treated with Copper deficiency] results in decreased expression of HMGCS2 mRNA] (PMID 25813056)
- [Atorvastatin co-treated with dapagliflozin] inhibits the reaction [[the compound co-treated with Dietary Fats] results in decreased expression of HMOX1 protein] (PMID 32259528)
- Atorvastatin inhibits the reaction [[the compound co-treated with Dietary Fats] results in decreased expression of HMOX1 protein] (PMID 32259528)
- caffeic acid phenethyl ester inhibits the reaction [the compound results in increased expression of HMOX1 protein] (PMID 24508943)
- [Curcumin co-treated with the compound] results in increased expression of HMOX1 protein (PMID 25268984)
- dapagliflozin inhibits the reaction [[the compound co-treated with Dietary Fats] results in decreased expression of HMOX1 protein] (PMID 32259528)
- [the compound co-treated with Dietary Fats] results in decreased expression of HMOX1 protein (PMID 32259528)
- [Hemin co-treated with the compound] results in increased expression of HMOX1 protein (PMID 25268984)
- Berberine inhibits the reaction [the compound results in decreased expression of HNF4A mRNA] (PMID 18563319)
- Berberine inhibits the reaction [the compound results in decreased expression of HNF4A protein] (PMID 18563319)
- Rosiglitazone inhibits the reaction [the compound results in decreased expression of HNF4A mRNA] (PMID 19196556)
- [the compound co-treated with bisphenol A] results in increased expression of HNRNPA2B1 protein (PMID 26930160)
- [the compound co-treated with bisphenol A] results in increased expression of HNRNPA3 protein (PMID 26930160)
- [the compound co-treated with bisphenol A] results in increased expression of HNRNPK protein (PMID 26930160)
- the compound affects the reaction [Particulate Matter results in decreased expression of HOXC9 mRNA] (PMID 23968387)
- [Ozone co-treated with the compound] results in decreased expression of HOXC9 mRNA (PMID 23968387)
- [Particulate Matter co-treated with Ozone co-treated with the compound] results in decreased expression of HOXC9 mRNA (PMID 23968387)
- Chlorogenic Acid inhibits the reaction [[Streptozocin co-treated with Dietary Fats co-treated with the compound] results in increased expression of HSPA5 protein] (PMID 34801538)
- Metformin inhibits the reaction [[Streptozocin co-treated with Dietary Fats co-treated with the compound] results in increased expression of HSPA5 protein] (PMID 34801538)
- [Streptozocin co-treated with Dietary Fats co-treated with the compound] results in increased expression of HSPA5 protein (PMID 34801538)
- Amlodipine inhibits the reaction [the compound results in increased expression of HSPD1 protein] (PMID 18948349)
- Rosiglitazone inhibits the reaction [the compound results in increased expression of HSPD1 protein] (PMID 18948349)
- [the compound co-treated with bisphenol A] results in increased expression of HSPE1 protein (PMID 26930160)
- Metformin inhibits the reaction [the compound results in increased expression of ICAM1 protein modified form] (PMID 25108154)
- Resveratrol inhibits the reaction [the compound results in increased expression of ICAM1 protein modified form] (PMID 25108154)
- the compound affects the reaction [Particulate Matter results in decreased expression of IGFBP3 mRNA] (PMID 23968387)
- [the compound co-treated with Ozone co-treated with Particulate Matter] results in decreased expression of IGFBP3 mRNA (PMID 23968387)
- [the compound co-treated with Ozone] results in decreased expression of IGFBP3 mRNA (PMID 23968387)
- [Particulate Matter co-treated with the compound] results in decreased expression of IGFBP3 mRNA (PMID 23968387)
- Allopurinol inhibits the reaction [the compound results in increased phosphorylation of IKBKB protein] (PMID 24491314)
- Quercetin inhibits the reaction [the compound results in increased phosphorylation of IKBKB protein] (PMID 24491314)
- the compound affects the reaction [Ozone results in decreased expression of IL10 mRNA] (PMID 23968387)
- the compound affects the reaction [Particulate Matter results in decreased expression of IL10 mRNA] (PMID 23968387)
- [the compound co-treated with Ozone co-treated with Particulate Matter] results in decreased expression of IL10 mRNA (PMID 23968387)
- the compound promotes the reaction [bisphenol A results in increased expression of IL17A protein] (PMID 31661889)
- Allopurinol inhibits the reaction [the compound results in increased expression of IL18 protein] (PMID 22426011)
- Felodipine inhibits the reaction [the compound results in increased expression of IL18 mRNA] (PMID 18504504)
- Felodipine inhibits the reaction [the compound results in increased expression of IL18 protein] (PMID 18504504)
- Quercetin inhibits the reaction [the compound results in increased expression of IL18 protein] (PMID 22426011)
- Rutin inhibits the reaction [the compound results in increased expression of IL18 protein] (PMID 22426011)
- Allopurinol inhibits the reaction [the compound results in increased expression of IL1B protein] (PMID 22426011, 24491314)
- [dapagliflozin co-treated with Atorvastatin] inhibits the reaction [[Dietary Fats co-treated with the compound] results in increased expression of IL1B protein] (PMID 34939712)
- [Dietary Fats co-treated with the compound] results in increased expression of IL1B protein (PMID 34939712)
- [gadolinium chloride co-treated with the compound co-treated with Copper deficiency] results in decreased expression of IL1B mRNA (PMID 25813056)
- geraniol inhibits the reaction [the compound results in increased expression of IL1B protein] (PMID 31005848)
- geraniol inhibits the reaction [the compound results in increased secretion of IL1B protein] (PMID 25679220)
- Pioglitazone inhibits the reaction [the compound results in increased secretion of IL1B protein] (PMID 25679220)
- PTMA protein inhibits the reaction [the compound results in increased expression of IL1B protein] (PMID 15885234)
- Quercetin inhibits the reaction [the compound results in increased expression of IL1B protein] (PMID 22426011, 24491314)
- Rutin inhibits the reaction [the compound results in increased expression of IL1B protein] (PMID 22426011)
- tributylhexadecylphosphonium bromide inhibits the reaction [the compound results in increased expression of IL1B protein] (PMID 26358169)
- Allopurinol inhibits the reaction [the compound results in increased expression of IL6 protein] (PMID 22426011)
- [gadolinium chloride co-treated with the compound co-treated with Copper deficiency] results in decreased expression of IL6 mRNA (PMID 25813056)
- galangin inhibits the reaction [the compound results in increased expression of IL6 protein] (PMID 21708140)
- Genistein inhibits the reaction [the compound results in increased expression of IL6 protein] (PMID 21704028)
- geraniol inhibits the reaction [the compound results in increased expression of IL6 protein] (PMID 31005848)
- Metformin inhibits the reaction [the compound results in increased expression of IL6 protein] (PMID 25108154)
- PTMA protein inhibits the reaction [the compound results in increased expression of IL6 protein] (PMID 15885234)
- Quercetin inhibits the reaction [the compound results in increased expression of IL6 protein] (PMID 22426011)
- Resveratrol inhibits the reaction [the compound results in increased expression of IL6 protein] (PMID 25108154)
- Rutin inhibits the reaction [the compound results in increased expression of IL6 protein] (PMID 22426011)
- tributylhexadecylphosphonium bromide inhibits the reaction [the compound results in increased expression of IL6 protein] (PMID 26358169)
- Curcumin inhibits the reaction [the compound results in increased expression of INS protein] (PMID 25268984, 26713546)
- Hemin inhibits the reaction [the compound results in increased expression of INS protein] (PMID 25268984)
- Acetates inhibits the reaction [[Streptozocin co-treated with the compound] results in increased expression of INS1 protein] (PMID 34656705)
- Acetylcysteine inhibits the reaction [the compound results in increased expression of INS1 protein] (PMID 15680273)
- Allopurinol inhibits the reaction [the compound results in increased expression of and results in increased phosphorylation of INS1 protein] (PMID 22426011)
- Allopurinol inhibits the reaction [the compound results in increased expression of INS1 protein] (PMID 19605544)
- betanin inhibits the reaction [the compound results in increased expression of INS1 protein] (PMID 25559852)
- bisphenol A diglycidyl ether inhibits the reaction [chrysin inhibits the reaction [the compound results in increased expression of INS1 protein]] (PMID 25169908)
- Carnitine inhibits the reaction [[Dietary Fats co-treated with the compound] results in increased secretion of INS1 protein] (PMID 30256492)
- caryophyllene inhibits the reaction [[Dietary Fats co-treated with the compound] results in increased expression of INS1 protein] (PMID 30343038)
- chrysin inhibits the reaction [the compound results in increased expression of INS1 protein] (PMID 25169908)
- [dapagliflozin co-treated with Atorvastatin] inhibits the reaction [[Dietary Fats co-treated with the compound] results in increased expression of INS1 protein] (PMID 34939712)
- dapagliflozin inhibits the reaction [[Dietary Fats co-treated with the compound] results in increased expression of INS1 protein] (PMID 34939712)
- [Dietary Fats co-treated with the compound] results in increased expression of INS1 protein (PMID 30343038, 34939712)
- [Dietary Fats co-treated with the compound] results in increased secretion of INS1 protein (PMID 30256492)
- Fatty Acids, Omega-3 inhibits the reaction [[Dietary Fats co-treated with the compound] results in increased secretion of INS1 protein] (PMID 30256492)
- Fenofibrate inhibits the reaction [the compound results in increased secretion of INS1 protein] (PMID 26973390)
- [the compound co-treated with Dietary Fats] results in increased expression of INS1 protein (PMID 32259528)
- [the compound co-treated with Propylthiouracil] results in increased expression of INS1 protein (PMID 25882089)
- the compound promotes the reaction [bisphenol A results in increased expression of INS1 protein] (PMID 31661889)
- Genistein inhibits the reaction [the compound results in increased expression of INS1 protein] (PMID 21704028)
- iodopravadoline inhibits the reaction [caryophyllene inhibits the reaction [[Dietary Fats co-treated with the compound] results in increased expression of INS1 protein]] (PMID 30343038)
- Luteolin inhibits the reaction [the compound results in increased expression of INS1 protein] (PMID 25169908)
- Metformin inhibits the reaction [[Dietary Fats co-treated with the compound] results in increased secretion of INS1 protein] (PMID 30256492)
- Metformin inhibits the reaction [the compound results in increased secretion of INS1 protein] (PMID 22627169)
- Oleanolic Acid inhibits the reaction [the compound results in increased expression of INS1 protein] (PMID 24704288)
- Quercetin inhibits the reaction [the compound results in increased expression of INS1 mRNA] (PMID 23533474)
- Quercetin inhibits the reaction [the compound results in increased expression of INS1 protein] (PMID 19605544)
- Quercetin inhibits the reaction [the compound results in increased secretion of INS1 protein] (PMID 23533474)
- Resveratrol inhibits the reaction [the compound results in increased expression of INS1 protein] (PMID 26488877)
- royal jelly inhibits the reaction [the compound results in increased expression of INS1 protein] (PMID 18981581)
- Rutin inhibits the reaction [the compound results in increased expression of INS1 protein] (PMID 19605544)
- [Streptozocin co-treated with the compound] results in increased expression of INS1 protein (PMID 34656705)
- Quercetin inhibits the reaction [the compound results in increased expression of INS2 mRNA] (PMID 23533474)
- Allopurinol inhibits the reaction [the compound results in decreased phosphorylation of INSR protein] (PMID 22426011, 24491314)
- [the compound co-treated with Oleanolic Acid] results in increased expression of INSR mRNA (PMID 24704288)
- [the compound co-treated with Sodium Chloride, Dietary deficiency] results in decreased expression of INSR mRNA (PMID 14633139)
- [the compound co-treated with Sodium Chloride, Dietary deficiency] results in decreased expression of INSR protein (PMID 14633139)
- Quercetin inhibits the reaction [the compound results in decreased phosphorylation of INSR protein] (PMID 22426011, 24491314)
- Rutin inhibits the reaction [the compound results in decreased phosphorylation of INSR protein] (PMID 22426011)
- Allopurinol inhibits the reaction [the compound results in decreased phosphorylation of IRS1 protein] (PMID 22426011)
- Curcumin inhibits the reaction [the compound affects the phosphorylation of IRS1 protein] (PMID 26713546)
- [the compound co-treated with Oleanolic Acid] results in increased expression of IRS1 mRNA (PMID 24704288)
- [the compound co-treated with Oleanolic Acid] results in increased expression of IRS1 protein (PMID 24704288)
- [the compound co-treated with Resveratrol] results in increased expression of IRS1 mRNA (PMID 26488877)
- NOS3 protein inhibits the reaction [the compound results in decreased expression of IRS1 protein] (PMID 19008412)
- Oleanolic Acid inhibits the reaction [the compound results in increased phosphorylation of IRS1 protein] (PMID 24704288)
- Quercetin inhibits the reaction [the compound results in decreased phosphorylation of IRS1 protein] (PMID 22426011)
- Rutin inhibits the reaction [the compound results in decreased phosphorylation of IRS1 protein] (PMID 22426011)
- NOS3 protein inhibits the reaction [the compound results in decreased expression of IRS2 protein] (PMID 19008412)
- Resveratrol inhibits the reaction [the compound results in decreased expression of IRS2 mRNA] (PMID 26488877)
- Quercetin inhibits the reaction [the compound results in decreased phosphorylation of JAK2 protein] (PMID 22426011)
- Rutin inhibits the reaction [the compound results in decreased phosphorylation of JAK2 protein] (PMID 22426011)
- Dactinomycin inhibits the reaction [the compound results in increased expression of JUN mRNA] (PMID 11123204)
- [the compound co-treated with bisphenol A] results in increased expression of JUP protein (PMID 26930160)
- [bisphenol A co-treated with the compound] results in increased expression of KDR mRNA (PMID 27622962)
- Atorvastatin inhibits the reaction [the compound results in increased expression of KHK protein] (PMID 21122807)
- Atorvastatin inhibits the reaction [[the compound co-treated with Dietary Fats] results in increased expression of LCN2 protein] (PMID 32259528)
- [dapagliflozin co-treated with Atorvastatin] inhibits the reaction [[the compound co-treated with Dietary Fats] results in increased expression of LCN2 protein] (PMID 32259528)
- dapagliflozin inhibits the reaction [[the compound co-treated with Dietary Fats] results in increased expression of LCN2 protein] (PMID 32259528)
- dapagliflozin inhibits the reaction [[Streptozocin co-treated with the compound] results in increased expression of LCN2 protein] (PMID 30551545)
- [the compound co-treated with Dietary Fats] results in increased expression of LCN2 protein (PMID 32259528)
- Metformin inhibits the reaction [[Streptozocin co-treated with the compound] results in increased expression of LCN2 protein] (PMID 30551545)
- [Streptozocin co-treated with the compound] results in increased expression of LCN2 protein (PMID 30551545)
- [the compound co-treated with bisphenol A] results in decreased expression of LDHB protein (PMID 26930160)
- Allopurinol inhibits the reaction [the compound results in increased expression of LEP protein] (PMID 22426011)
- Atorvastatin affects the reaction [the compound results in increased expression of LEP protein] (PMID 21122807)
- [Fenofibrate co-treated with Resveratrol] inhibits the reaction [the compound results in increased expression of LEP mRNA] (PMID 26973390)
- Fenofibrate inhibits the reaction [the compound results in increased expression of LEP mRNA] (PMID 26973390)
- [Ozone co-treated with the compound] results in increased expression of LEP mRNA (PMID 23968387)
- [Particulate Matter co-treated with the compound] results in increased expression of LEP mRNA (PMID 23968387)
- [Particulate Matter co-treated with Ozone co-treated with the compound] results in increased expression of LEP mRNA (PMID 23968387)
- Quercetin inhibits the reaction [the compound results in increased expression of LEP protein] (PMID 22426011)
- Quercetin inhibits the reaction [the compound results in increased secretion of LEP protein] (PMID 23533474)
- Resveratrol inhibits the reaction [the compound results in increased expression of LEP mRNA] (PMID 26973390)
- Rutin inhibits the reaction [the compound results in increased expression of LEP protein] (PMID 22426011)
- Allopurinol inhibits the reaction [the compound results in increased expression of and results in increased phosphorylation of LEPR protein] (PMID 22426011)
- the compound results in increased expression of and results in increased phosphorylation of LEPR protein (PMID 22426011)
- Quercetin inhibits the reaction [the compound results in increased expression of and results in increased phosphorylation of LEPR protein] (PMID 22426011)
- Rutin inhibits the reaction [the compound results in increased expression of and results in increased phosphorylation of LEPR protein] (PMID 22426011)
- Allopurinol inhibits the reaction [the compound results in decreased expression of LGALS9 mRNA] (PMID 19605544)
- Allopurinol inhibits the reaction [the compound results in decreased expression of LGALS9 protein] (PMID 19605544)
- Quercetin inhibits the reaction [the compound results in decreased expression of LGALS9 mRNA] (PMID 19605544)
- Quercetin inhibits the reaction [the compound results in decreased expression of LGALS9 protein] (PMID 19605544)
- Rutin inhibits the reaction [the compound results in decreased expression of LGALS9 mRNA] (PMID 19605544)
- Rutin inhibits the reaction [the compound results in decreased expression of LGALS9 protein] (PMID 19605544)
- Acetates inhibits the reaction [[Streptozocin co-treated with the compound] results in decreased expression of LHB protein] (PMID 34656705)
- [Streptozocin co-treated with the compound] results in decreased expression of LHB protein (PMID 34656705)
- bisphenol A promotes the reaction [the compound results in decreased expression of LIPE mRNA] (PMID 31661889)
- bisphenol A promotes the reaction [the compound results in decreased expression of LIPE protein] (PMID 31661889)
- the compound promotes the reaction [bisphenol A results in decreased expression of LIPE mRNA] (PMID 31661889)
- the compound promotes the reaction [bisphenol A results in decreased expression of LIPE protein] (PMID 31661889)
- [the compound co-treated with bisphenol A] results in increased expression of MAOA protein (PMID 26930160)
- [dapagliflozin co-treated with Atorvastatin] inhibits the reaction [[Dietary Fats co-treated with the compound] results in increased lipidation of MAP1LC3B protein] (PMID 34939712)
- [Dietary Fats co-treated with the compound] results in increased lipidation of MAP1LC3B protein (PMID 34939712)
- Curcumin inhibits the reaction [the compound results in increased phosphorylation of MAPK1 protein] (PMID 26713546)
- Quercetin inhibits the reaction [the compound results in decreased phosphorylation of MAPK1 protein] (PMID 22426011)
- Rutin inhibits the reaction [the compound results in decreased phosphorylation of MAPK1 protein] (PMID 22426011)
- Curcumin inhibits the reaction [the compound results in increased phosphorylation of MAPK3 protein] (PMID 26713546)
- Quercetin inhibits the reaction [the compound results in decreased phosphorylation of MAPK3 protein] (PMID 22426011)
- Rutin inhibits the reaction [the compound results in decreased phosphorylation of MAPK3 protein] (PMID 22426011)
- imoxin inhibits the reaction [the compound results in increased expression of MAPK8 protein] (PMID 29430716)
- nuciferine inhibits the reaction [the compound results in increased phosphorylation of MAPK8 protein] (PMID 37186242)

Compound: Fructose (MeSH D005632)
